Organism: Mus musculus

Receptors in cell-cell communication lists:
- Ffar2 (Free fatty acid receptor 2): listed by MEBOCOST; metabolite receptor
- Ffar3 (Free fatty acid receptor 3): listed by MEBOCOST; metabolite receptor

Ligand: Propionic acid